Organism: Homo sapiens
Source: CORUM
Cell line: COS-7 cells; HEK293A cells
Purification: bioluminescence resonance energy transfer; immunostaining
Reference: PMID 35256936

Subunits (2):
- RAMP1 (receptor activity modifying protein 1): Receptor activity-modifying protein 1
- SCTR (secretin receptor): Secretin receptor

Complex: RAMP1-SCTR complex
Receptor activity-modulating proteins (RAMPs) are accessory molecules that form complexes with specific G protein-coupled receptors (GPCRs) and modulate their functions. RAMPs modulate both G protein dependent and independent signal transduction among the glucagon receptor family members in a receptor-specific manner (PMID: 35256936).
Functions: G-protein alpha-subunit binding; G protein-coupled receptor signaling pathway; cAMP-mediated signaling; arrestin family protein binding
